What goes up must come down: homeostatic synaptic plasticity strategies in neurological disease
What goes up must come down: homeostatic synaptic plasticity strategies in neurological disease. Emily A André, et al. Future Neurol. 2018 Feb;13(1):13-21. PMC5772176, F1

(A) Normal homeostatic synaptic plasticity. On the left are pathways involved in homeostatic upregulation in response to chronic hypoactivity and on the right are those involved in downregulation following persistent hyperactivity. Negative feedback compensation alters synaptic number, strength or size in order to return network activity to an optimal, balanced level. Multiple homeostatic mechanisms have been identified and only a subset is depicted here. (B) Proposed mechanisms of aberrant homeostatic plasticity that may contribute to neurological disorders. On the left is a hypothetical pathway that may promote development of epilepsy, in which an initial insult leads to a latent period of hypoactivity, triggering overcompensation and excessive synaptic strengthening due to dysfunctional homeostatic machinery that ultimately leads to seizures. Therapeutic strategies for epilepsy could be to inhibit: kappa opioid receptors or synaptoporin function to prevent development of seizures or perform closed-loop bioengineering control to terminate seizures acutely. On the right is a proposed model for pathogenesis of Alzheimer's disease in which aggregation of Aβ leads to hyperactivity of neurons rather than downregulation as in the normal condition. Hyperexcitation leads to further production of Aβ via Plk2, forming a positive feedback, amplifying loop instead of a negative feedback control system. A therapeutic approach to address this model could be to inhibit Plk2 activity and interrupt the vicious cycle.
